MNXR152165: UTP:alpha-D-glucose-1-phosphate uridylyltransferase

Reaction: UTP + D-glucopyranose 1-phosphate + H(+) = diphosphate + UDP-alpha-D-glucose
Mass and charge balanced.
Compounds:
- UTP (MNXM1101474; chebi:46398), C9H11N2O15P3, charge -4, SMILES O=C1C=CN([C@@H]2O[C@H](COP(=O)([O-])OP(=O)([O-])OP(=O)([O-])[O-])[C@@H](O)[C@H]2O)C(=O)N1
- D-glucopyranose 1-phosphate (MNXM1364212; chebi:57629), C6H11O9P, charge -2, SMILES O=P([O-])([O-])OC1O[C@H](CO)[C@@H](O)[C@H](O)[C@H]1O
- H(+) (MNXM1; mnx:PROTON), H, charge 1, SMILES [H+]
- diphosphate (MNXM11; chebi:33019), HO7P2, charge -3, SMILES [H]OP(=O)([O-])OP(=O)([O-])[O-]
- UDP-alpha-D-glucose (MNXM1364019; chebi:58885), C15H22N2O17P2, charge -2, SMILES O=C1C=CN([C@@H]2O[C@H](COP(=O)([O-])OP(=O)([O-])O[C@H]3O[C@H](CO)[C@@H](O)[C@H](O)[C@H]3O)[C@@H](O)[C@H]2O)C(=O)N1
EC numbers: 2.7.7.23 (UDP-N-acetylglucosamine diphosphorylase); 2.7.7.33 (glucose-1-phosphate cytidylyltransferase); 2.7.7.64 (UTP-monosaccharide-1-phosphate uridylyltransferase); 2.7.7.9 (UTP--glucose-1-phosphate uridylyltransferase)

The same reaction in each source database:
- BiGG G1PUT_h (UTP:alpha-D-glucose-1-phosphate uridylyltransferase): Diphosphate + UDPglucose = D-Glucose 1-phosphate + H+ + UTP C9H11N2O15P3
- BiGG GALUi (UTP-glucose-1-phosphate uridylyltransferase (irreversible)): Diphosphate + UDPglucose = D-Glucose 1-phosphate + H+ + UTP C9H11N2O15P3
- SABIO-RK 68: UTP + D-Glucose 1-phosphate = Diphosphate + UDPglucose
- VMH GALU: h + D-Glucose 1-phosphate + UTP => Diphosphate + UDPglucose
- VMH GALUi: h + UTP + D-Glucose 1-phosphate => Diphosphate + UDPglucose
